SPModule-TIRAP-MYDDOSOME
Organism: Homo sapiens
Type: Gene Ontology causal activity model

Activities:
1. molecular adaptor activity, enabled by TIRAP [direct assay: PMID 11544529]
   occurs in: cell surface [PMID 12447441]
   directly positively regulates (+) step 2 (MYD88 molecular adaptor activity) [direct assay: PMID 11526399]

2. molecular adaptor activity, enabled by MYD88 [direct assay: PMID 9734363]
   occurs in: cell surface [PMID 22851693]
   directly positively regulates (+) step 3 (IRAK4 kinase activity) [direct assay: PMID 20485341]

3. kinase activity, enabled by IRAK4 [direct assay: PMID 11960013]
   input: IRAK1 [PMID 11960013]
   occurs in: cell surface [PMID 22851693]
   directly positively regulates (+) step 4 (IRAK1 kinase activity) [direct assay: PMID 11960013]

4. kinase activity, enabled by IRAK1 [direct assay: PMID 14625308]
   input: IRAK1 [PMID 14625308]
   occurs in: cell surface [PMID 22851693]
   directly positively regulates (+) step 5 (TRAF6 ubiquitin-ubiquitin ligase activity) [direct assay: PMID 22851693]

5. ubiquitin-ubiquitin ligase activity, enabled by TRAF6 [direct assay: PMID 15465037]
   occurs in: cytoplasm [PMID 22851693]

Gene products: IRAK1, IRAK4, MYD88, TIRAP, TRAF6